Reaction: 1,2-Diacyl-sn-glycerol(16:0/20:5(5Z,8Z,11Z,14Z,17Z)) + Phosphatidylcholine(22:6(4Z,7Z,10Z,13Z,16Z,19Z)/22:6(4Z,7Z,10Z,13Z,16Z,19Z)) = 1-22:6(4Z,7Z,10Z,13Z,16Z,19Z)-2-lysophosphatidylcholine + Triacylglycerol (16:0/20:5(5Z,8Z,11Z,14Z,17Z)/22:6(4Z,7Z,10Z,13Z,16Z,19Z))
Not balanced or not checked.

The same reaction in each source database:
- BiGG: 1-22:6(4Z,7Z,10Z,13Z,16Z,19Z)-2-lysophosphatidylcholine + Triacylglycerol (16:0/20:5(5Z,8Z,11Z,14Z,17Z)/22:6(4Z,7Z,10Z,13Z,16Z,19Z)) = 1,2-Diacyl-sn-glycerol(16:0/20:5(5Z,8Z,11Z,14Z,17Z)) + Phosphatidylcholine(22:6(4Z,7Z,10Z,13Z,16Z,19Z)/22:6(4Z,7Z,10Z,13Z,16Z,19Z))

Names: Phospholipid: diacylglycerol acyltransferase (16:0/20:5(5Z,8Z,11Z,14Z,17Z)/22:6(4Z,7Z,10Z,13Z,16Z,19Z))

Source identifiers: BiGG PLDAGAT_PALM_EPA_DHA_PC_7_c
MetaNetX MNXR161906
